A KEGG ortholog group

Pathways:
Oxidative phosphorylation (map00190)
Metabolic pathways (map01100)
Cardiac muscle contraction (map04260)
Thermogenesis (map04714)
Non-alcoholic fatty liver disease (map04932)
Alzheimer disease (map05010)
Parkinson disease (map05012)
Amyotrophic lateral sclerosis (map05014)
Huntington disease (map05016)
Prion disease (map05020)
Pathways of neurodegeneration - multiple diseases (map05022)
Chemical carcinogenesis - reactive oxygen species (map05208)
Diabetic cardiomyopathy (map05415)

Modules:
Cytochrome bc1 complex (M00152)

Name of this ortholog: ubiquinol-cytochrome c reductase subunit 10
KEGG ortholog K00420
Symbol: QCR10, UQCR

Genes in model organisms:
Homo sapiens (human): UQCR11
Mus musculus (house mouse): Uqcr11
Drosophila melanogaster (fruit fly): UQCR-6.4, UQCR-6.4L
Caenorhabditis elegans (nematode): ucr-11
Saccharomyces cerevisiae (budding yeast): QCR10
Rattus norvegicus (rat): Uqcr11l1, 120097699, Uqcr11
Danio rerio (zebrafish): uqcr11
Schizosaccharomyces pombe (fission yeast): qcr10

Cross-references:
GO: 0008121

References:
Islam MM et al. Primary structure of the smallest (6.4-kDa) subunit of human and bovine ubiquinol-cytochrome c reductase deduced from cDNA sequences. Biochem Mol Biol Int 41:1109-16 (1997) PMID:9161705
